RHEA:25743: N,N-dihydroxy-L-pentahomomethionine + H(+) = (E)-8-(methylsulfanyl)octanal oxime + CO2 + H2O

Left side:
- N,N-dihydroxy-L-pentahomomethionine [N,N-dihydroxy-L-pentahomomethioninate]: CHEBI:134671; formula C10H20NO4S, charge -1; SMILES CSCCCCCCC[C@@H](C(=O)[O-])N(O)O
- H(+) [hydron]: CHEBI:15378; formula H, charge 1; SMILES [H+]
Right side:
- (E)-8-(methylsulfanyl)octanal oxime: CHEBI:134684; formula C9H19NOS, charge 0; SMILES CSCCCCCCC/C=N/O
- CO2 [carbon dioxide]: CHEBI:16526; formula CO2, charge 0; SMILES O=C=O
- H2O [water]: CHEBI:15377; formula H2O, charge 0; SMILES O
Reaction SMILES (left to right): CSCCCCCCC[C@@H](C(=O)[O-])N(O)O.[H+]>>CSCCCCCCC/C=N/O.O=C=O.[H]O[H]
Status: approved, chemically balanced.
Cross-references: MetaCyc RXN-13005
Comment: RHEA:25743 part of RHEA:33291
Specific form of: an L-N,N-dihydroxypolyhomomethionine + H(+) = an (E)-omega-(methylsulfanyl)-alkanal oxime + CO2 + H2O (RHEA:51980)

Literature: PMID:12609033, PMID:11133994
